MNXR129489: uridine phosphorylase

Reaction: 5-fluorouracil + 5-Deoxy-D-ribose 1-phosphate = doxifluridine + phosphate
Not balanced or not checked.
Compounds:
- 5-fluorouracil (MNXM1368741; chebi:46345), C4H3FN2O2, charge 0, SMILES O=C1NC=C(F)C(=O)N1
- 5-Deoxy-D-ribose 1-phosphate (MNXM163685; sabiorkM:25011)
- doxifluridine (MNXM6908; chebi:31521), C9H11FN2O5, charge 0, SMILES C[C@H]1O[C@@H](N2C=C(F)C(=O)NC2=O)[C@H](O)[C@@H]1O
- phosphate (MNXM9; chebi:43474), HO4P, charge -2, SMILES [H]OP(=O)([O-])[O-]
EC numbers: 2.4.2.3 (uridine phosphorylase); 2.4.2.4 (thymidine phosphorylase)

The same reaction in each source database:
- SABIO-RK 10162: Phosphate + Doxifluridine = 5-FU + 5-Deoxy-D-ribose 1-phosphate
